MNXR153311: CDP-diacylglycerol synthetase (n-C18:0)

Reaction: CTP + 1,2-dioctadecanoyl-sn-glycerol 3-phosphate = diphosphate + 1,2-dioctadecanoyl-sn-glycero-3-cytidine 5'-diphosphate
Not balanced or not checked.
Compounds:
- CTP (MNXM1103718; chebi:37563), C9H12N3O14P3, charge -4, SMILES NC1=NC(=O)N([C@@H]2O[C@H](COP(=O)([O-])OP(=O)([O-])OP(=O)([O-])[O-])[C@@H](O)[C@H]2O)C=C1
- 1,2-dioctadecanoyl-sn-glycerol 3-phosphate (MNXM737491; seedM:cpd15526)
- diphosphate (MNXM11; chebi:33019), HO7P2, charge -3, SMILES [H]OP(=O)([O-])OP(=O)([O-])[O-]
- 1,2-dioctadecanoyl-sn-glycero-3-cytidine 5'-diphosphate (MNXM1369590; chebi:104121), C48H89N3O15P2, charge 0, SMILES CCCCCCCCCCCCCCCCCC(=O)OC[C@H](COP(=O)(O)OP(=O)(O)OC[C@H]1O[C@@H](N2C=CC(N)=NC2=O)[C@H](O)[C@@H]1O)OC(=O)CCCCCCCCCCCCCCCCC
EC numbers: 2.7.7.41 (phosphatidate cytidylyltransferase)

The same reaction in each source database:
- ModelSEED rxn08311 (CDP-diacylglycerol synthetase (n-C18:0); DASYN180): CTP + 1,2-dioctadecanoyl-sn-glycerol 3-phosphate = PPi + H+ + CDP-1,2-dioctadecanoylglycerol
